MNXR168689: phycobiliprotein beta-cysteine-155 phycobilin lyase

Reaction: apo-L-cysteinyl(155)-[phycoerythrocyanin beta-subunit] + (2R,3E)-phycocyanobilin = phycocyanobilin-L-cysteinyl(155)-[phycoerythrocyanin beta-subunit]
Not balanced or not checked.
EC numbers: 4.4.1.30 (phycobiliprotein beta-cysteine-155 phycobilin lyase)

The same reaction in each source database:
- Rhea 45516: phycocyanobilin-L-cysteinyl(155)-[phycoerythrocyanin beta-subunit] = apo-L-cysteinyl(155)-[phycoerythrocyanin beta-subunit] + (2R,3E)-phycocyanobilin
